Ortholog: 2-dehydro-3-deoxy-L-galactonate 5-dehydrogenase
KEGG ortholog K28749
EC: 1.1.1.389

Reactions catalysed:
2-Dehydro-3-deoxy-L-galactonate + NAD+ <=> (4S)-4,6-Dihydroxy-2,5-dioxohexanoate + NADH + H+ (R11035)

Pathways:
Pentose and glucuronate interconversions (map00040)
Metabolic pathways (map01100)
Microbial metabolism in diverse environments (map01120)
